Disorders of Developmental Biology

Organism: Homo sapiens
Source: Reactome R-HSA-9675151

Developmental disorders affect formation of body organs and organ systems. The causes of defects in human development are diverse and incompletely understood, and include environmental insults such as nutrient deficiency, exposure to toxins and infections (Gilbert 2000, National Research Council (US) Committee on Developmental Toxicology 2000, Taylor and Rogers 2005, Zilbauer et al. 2016, Izvolskaia et al. 2018), as well as genetic causes such as aneuploidy and other chromosomal abnormalities, and germline mutations in genes that regulate normal development. It is estimated that about 40% of human developmental disabilities can be attributed to genetic aberrations (Sun et al. 2015), of which at least 25% are due to mutations affecting single genes (Chong et al. 2015), and this latter group of Mendelian developmental disorders is the focus of curation in Reactome.
Disorders of nervous system development affect the function of the central nervous system (CNS) and impair motor skills, cognition, communication and/or behavior (reviewed by Ismail and Shapiro 2019). So far,we have annotated the role of loss-of-function mutations in methyl-CpG-binding protein 2 (MECP2), an epigenetic regulator of transcription, in Rett syndrome, a pervasive developmental disorder (Pickett and London 2005, Ferreri 2014).
Disorders of myogenesis are rare hereditary muscle diseases that in the case of congenital myopathies are defined by architectural abnormalities in the muscle fibres (Pelin and Wallgren-Pettersson 2019, Phadke 2019, Radke et al. 2019, Claeys 2020) and in the case of muscular dystrophies by increased muscle breakdown that progresses with age (Pasrija and Tadi 2020). Mutations in cadherin family genes are present in some types of muscular dystrophy (Puppo et al. 2015).
Disorders of pancreas development result in pancreatic agenesis, where a critical mass of pancreatic tissue is congenitally absent. For example, the PDX1 gene is a master regulator of beta cell differentiation and homozygous deletions or inactivating mutations in PDX1 gene cause whole pancreas agenesis. PDX1 gene haploinsufficiency impairs glucose tolerance and leads to development of diabetes mellitus (Hui and Perfetti 2002, Babu et al. 2007, Chen et al. 2008).
Left-right asymmetry disorders are caused by mutations in genes that regulate the characteristic asymmetry of internal organs in vertebrates. Normally, cardiac apex, stomach and spleen are positioned towards the left side, while the liver and gallbladder are on the right. Loss-of-function mutations in the CFC1 gene, whose protein product functions as a co-factor in Nodal signaling, result in heterotaxic phenotype in affected patients, manifested by randomized organ positioning (Bamford et al. 2000).
Congenital lipodystrophies are characterized by a lack of adipose tissue, which predisposes affected patient to development of insulin resistance and related metabolic disorders. The severity of metabolic complications is correlates with the extent of adipose tissue loss. Loss-of-function mutations in the PPARG gene, encoding a key transcriptional regulator of adipocyte development and function, are a well-established cause of familial partial lipodystrophy type 3 (FPLD3) (Broekema et al. 2019).
Congenital stem cell disorders are caused by mutations in genes that regulate the balance between stem cells maintenance and commitment to differentiated lineages. Loss-of-function mutations in the SOX2 gene, which encodes a transcription factor involved in the maintenance of totipotency during embryonic preimplantation period, pluripotency of embryonic stem cells, and multipotency of neural stem cells, are the cause of anophthalmia (the absence of an eye) and microphthalmia (the presence of a small eye within the orbit (Verma and Fitzpatrick 2007, Sarlak and Vincent 2016).
HOX-related structural birth defects are caused by loss-of-function mutations in HOX family genes.HOX transcription factors play a fundamental role in body patterning during embryonic development, and HOX mutation are an underlying cause of many congenital limb malformations (Goodman 2002).
Congenital keratinization disorders are caused by dominant negative mutation in keratin genes and depending on where the affected keratin gene is expressed, they affect epithelial tissues such as skin, cornea, hair and/or nails (McLean and Moore 2011).
Disorders of immune system development are caused by mutations in genes that regulate differentiation of blood cell lineages involved in immune defense, leading to immune system defects. For example, mutations in the gene encoding CSF3R, a receptor for the granulocyte-colony stimulating factor, result in congenital neutropenia, characterized by a maturation arrest of granulopoiesis at the level of promyelocytes. Patients with severe congenital neutropenia are prone to recurrent, often life-threatening infections from an early age and may be predisposed to myelodysplastic syndromes or acute myeloid leukemia (Germeshausen et al. 2008; Skokowa et al. 2017).
Evidence (PubMed): 26628441, 18039390, 11062482, 24855782, 26166479, 21890491, 30742913, 31060726, 17659992, 32644382, 16254487, 15845126, 28593997, 25615407, 30469423, 31060728, 11834421, 31578728, 31060721, 18536571, 12357469, 31116115, 18519458, 25691455

Parent pathway: Disease
Sub-pathways:
- Disorders of Nervous System Development
- Loss of Function of KMT2D in Kabuki Syndrome

Genes (sub-pathways included) (18): ASH2L, BDNF, CALM1, CAMK4, DPY30, GPS2, HDAC1, HDAC3, KMT2D, MECP2, NCOR1, NCOR2, PRKACA, RBBP5, SIN3A, TBL1X, TBL1XR1, WDR5